A compound

## Properties
  Formula: C26H43N7O18P3SR

## Reactions
  this compound + NADP+ <=> Very-long-chain 3-oxoacyl-CoA + NADPH + H+ (R10826, EC 1.1.1.330)
  this compound <=> Very-long-chain trans-2,3-dehydroacyl-CoA + H2O (R10827, EC 4.2.1.134)

## Pathways
  Fatty acid elongation (map00062)
  Metabolic pathways (map01100)
  Biosynthesis of secondary metabolites (map01110)

This compound is Very-long-chain (3R)-3-hydroxyacyl-CoA.
KEGG compound C20878

## Comment
  Generic compound in reaction hierarchy

## Cross-references
  PubChem: 254741344
